DGCR6 (Homo sapiens): relations recorded in Comparative Toxicogenomics Database

DGCR6 is affected by Arsenic [PMID 25304211]; Cuprizon [PMID 34122009]; Selenium [PMID 19244175]; acrylamide [PMID 32763439]; benzatropine [PMID 34122009]; benzo[a]pyrene [PMID 27901495]; butan-1-ol [PMID 29432896]; cisplatin [PMID 27392435, 27594783]; clozapine [PMID 34122009]; cobalt dichloride [PMID 19376846]; copper(II) sulfate [PMID 19549813]; doxorubicin [PMID 29803840]; ochratoxin A [PMID 29098329]; perfluorononanoic acid [PMID 25812627]; perfluorooctanoic acid [PMID 25812627]; sunitinib [PMID 31533062]; triclosan [PMID 30510588].